MNXR107082: Aldose 1-epimerase

Reaction: alpha-D-glucose (MNXM1105027) = beta-D-glucose (MNXM1364060)
Mass and charge balanced.
Compounds:
- alpha-D-glucose (MNXM1105027; chebi:17925), C6H12O6, charge 0, SMILES OC[C@H]1O[C@H](O)[C@H](O)[C@@H](O)[C@@H]1O
- beta-D-glucose (MNXM1364060; chebi:15903), C6H12O6, charge 0, SMILES OC[C@H]1O[C@@H](O)[C@H](O)[C@@H](O)[C@@H]1O
EC numbers: 5.1.3.3 (aldose 1-epimerase)

The same reaction in each source database:
- BiGG A1E (Aldose 1-epimerase): D-Glucose = Alpha-D-glucose
- BiGG GalMr (Aldose 1-epimerase): D-Glucose = Alpha D-glucose
- KEGG R01602 (D-glucose 1-epimerase): alpha-D-Glucose <=> beta-D-Glucose
- MetaCyc ALDOSE-1-EPIMERASE-RXN: alpha-D-glucopyranose <=> beta-D-glucopyranose
- Rhea 10264: alpha-D-glucose = beta-D-glucose
- SABIO-RK 1750: alpha-D-Glucose = beta-D-Glucose
- ModelSEED rxn27702 (ALDOSE-1-EPIMERASE-RXN.d; Aldose 1-epimerase): alpha-D-Glucose = beta-D-Glucose
- ModelSEED rxn31778 (Aldose 1-epimerase; rxn167_r): alpha-D-Glucose = beta-D-Glucose
